nuclear fragmentation
Signalling relations curated in SPIKE. Organism: Homo sapiens.
breakdown of nucleus into fragments

- Upstream: VIM inhibits (-) nuclear fragmentation [Morishima 1999, PMID 10469173]
- Upstream: LMNA inhibits (-) nuclear fragmentation [Verstraeten 2007, PMID 17504143]
- Upstream: myosin II activates (+) nuclear fragmentation [Croft 2005, PMID 15657395]
- Upstream: NUMA1 inhibits (-) nuclear fragmentation [Lin 2007, PMID 17401638]